CLMP (Homo sapiens): relations recorded in Comparative Toxicogenomics Database
Gene-to-gene relations here were derived automatically, often by joining two papers through a shared chemical. They need not mean that one gene acts on the other.

CLMP has its expression controlled by INS [PMID 28628672].
CLMP is affected by (-)-epigallocatechin 3-gallate [PMID 22079256]; 17beta-estradiol [PMID 22574217, 31614463]; 2,3,7,8-tetrachlorodibenzodioxine [PMID 20106945, 26159488, 26232522]; 3-isobutyl-1-methyl-7H-xanthine [PMID 28628672]; 4,4'-sulfonyldiphenol [PMID 30616060]; CGP 52608 [PMID 28238834]; N-Nitrosopyrrolidine [PMID 32234424]; N-methyl-4-phenylpyridinium [PMID 24810058]; Nicotine [PMID 23825647]; S-(1,2-dichlorovinyl)-L-cysteine [PMID 35811015]; acrolein [PMID 32699268]; aflatoxin [PMID 34561900]; aflatoxin B1 [PMID 20106945, 22100608, 30157460, 32234424]; alpha-pinene [PMID 32699268]; benzo[a]pyrene [PMID 20106945, 21839799, 27901495]; benzo[a]pyrene diol epoxide I [PMID 19150397, 20018196]; bisphenol A [PMID 28628672, 31601247]; chromium(6+) [PMID 30690063]; dexamethasone [PMID 28628672]; diallyl trisulfide [PMID 34995734]; doxorubicin [PMID 29803840]; hydrogen peroxide [PMID 20044591]; hydroquinone [PMID 31256213]; indometacin [PMID 28628672]; kojic acid [PMID 16595896].
CLMP is affected by lipopolysaccharide [PMID 35811015]; methylarsonous acid [PMID 22108045, 23487506]; nickel atom [PMID 25583101]; ozone [PMID 32699268]; potassium chromate [PMID 22079256, 22714537]; propanal [PMID 26079696]; silicon dioxide [PMID 25895662]; temozolomide [PMID 31758290]; testosterone [PMID 33359661]; valproic acid [PMID 19101580, 25979313, 28001369]; volatile organic compound [PMID 32699268].
CLMP is in a complex with RORA.